Procinonide (USAN/INN)
KEGG drug D05616

Properties:
Formula: C27H34F2O7
Exact mass: 508.2273
Mol weight: 508.55

Efficacy:
Anti-inflammatory

Comment:
Adrenocortical steroid

Cross-references:
CAS: 58497-00-0
PubChem: 47207279
LigandBox: D05616
J-GLOBAL: J10.295D
